MNXR164714: reaction in the MetaNetX namespace

Reaction: Chaxamycin B, rel- + S-adenosyl-L-homocysteine + H(+) = S-adenosyl-L-methionine + 3-demethylchaxamycin B
Mass and charge balanced.
Compounds:
- Chaxamycin B, rel- (MNXM103723; chebi:69810), C35H45NO9, charge 0, SMILES CC1=C(O)C2=C3C(=O)C(C)=C(NC(=O)/C=C\C=C\[C@H](C)[C@H](O)[C@@H](C)[C@@H](O)[C@@H](C)[C@H](O)[C@H](C)[C@@H](O)[C@@H](C)/C=C(\C)C2=O)C(=O)C3=C1
- S-adenosyl-L-homocysteine (MNXM1102167; chebi:57856), C14H20N6O5S, charge 0, SMILES NC1=NC=NC2=C1N=CN2[C@@H]1O[C@H](CSCC[C@H]([NH3+])C(=O)[O-])[C@@H](O)[C@H]1O
- H(+) (MNXM1; mnx:PROTON), H, charge 1, SMILES [H+]
- S-adenosyl-L-methionine (MNXM1363767; chebi:59789), C15H23N6O5S, charge 1, SMILES C[S+](CC[C@H]([NH3+])C(=O)[O-])C[C@H]1O[C@@H](N2C=NC3=C2N=CN=C3N)[C@H](O)[C@@H]1O
- 3-demethylchaxamycin B (MNXM819277; metacycM:CPD-21909), C34H43NO9, charge 0, SMILES CC1=CC2=C3C(=O)C=C(NC(=O)/C=C\C=C\[C@H](C)[C@H](O)[C@@H](C)[C@@H](O)[C@@H](C)[C@H](O)[C@H](C)[C@@H](O)[C@@H](C)/C=C(\C)C(=O)C3=C1O)C2=O
EC numbers: 2.1.1

The same reaction in each source database:
- MetaCyc RXN-20294: S-adenosyl-L-methionine + 3-demethylchaxamycin B => S-adenosyl-L-homocysteine + chaxamycin B + H+
